Galk1: innate immunity interactions
Curated in InnateDB. Organism: Mus musculus.

- Foxa1 physically associates with Galk1 promoter (physical association; Galk1 DNA). chromatin immunoprecipitation assay, hepatoma cell line, PMID 14521963